Relations of Homo sapiens BECN2 in Comparative Toxicogenomics Database, through Pathway Commons
Gene-to-gene relations here were derived automatically, often by joining two papers through a shared chemical. They need not mean that one gene acts on the other.

BECN2 has its state changed by ATG13 [PMID 27305347]; RB1CC1 [PMID 27305347]; ULK1 [PMID 27305347].
BECN2 is affected by ginsenoside Rg2 [PMID 27305347].
BECN2 is in a complex with GPRASP1.